Organism: Alcanivorax borkumensis (strain ATCC 700651 / DSM 11573 / NCIMB 13689 / SK2)

Sub-pathway: L-methionine from S-methyl-5-thio-alpha-D-ribose 1-phosphate
Step 1 of 6: Methylthioribose-1-phosphate isomerase, gene mtnA (ABO_1444), UniProt Q0VPK6, EC 5.3.1.23
  5-(methylsulfanyl)-alpha-D-ribose 1-phosphate = 5-(methylsulfanyl)-D-ribulose 1-phosphate [RHEA:19989]
  Function: Catalyzes the interconversion of methylthioribose-1-phosphate (MTR-1-P) into methylthioribulose-1-phosphate (MTRu-1-P).
  Evidence for the pathway: by sequence model
Step 2 of 6: Methylthioribulose-1-phosphate dehydratase, gene mtnB (ABO_1445), UniProt Q0VPK5, EC 4.2.1.109
  5-(methylsulfanyl)-D-ribulose 1-phosphate = 5-methylsulfanyl-2,3-dioxopentyl phosphate + H2O [RHEA:15549]
  Cofactors: Zn(2+)
  Evidence for the pathway: by sequence model
Step 3 of 6: Enolase-phosphatase E1, gene mtnC (ABO_1447), UniProt Q0VPK3, EC 3.1.3.77
  5-methylsulfanyl-2,3-dioxopentyl phosphate + H2O = 1,2-dihydroxy-5-(methylsulfanyl)pent-1-en-3-one + phosphate [RHEA:21700]
  Cofactors: Mg(2+)
  Function: Bifunctional enzyme that catalyzes the enolization of 2,3-diketo-5-methylthiopentyl-1-phosphate (DK-MTP-1-P) into the intermediate 2-hydroxy-3-keto-5-methylthiopentenyl-1-phosphate (HK-MTPenyl-1-P), which is then dephosphorylated to form the acireductone 1,2-dihydroxy-3-keto-5-methylthiopentene (DHK-MTPene).
  Evidence for the pathway: by sequence model
Step 4 of 6: Enolase-phosphatase E1, gene mtnC (ABO_1447), UniProt Q0VPK3, EC 3.1.3.77
  5-methylsulfanyl-2,3-dioxopentyl phosphate + H2O = 1,2-dihydroxy-5-(methylsulfanyl)pent-1-en-3-one + phosphate [RHEA:21700]
  Cofactors: Mg(2+)
  Function: Bifunctional enzyme that catalyzes the enolization of 2,3-diketo-5-methylthiopentyl-1-phosphate (DK-MTP-1-P) into the intermediate 2-hydroxy-3-keto-5-methylthiopentenyl-1-phosphate (HK-MTPenyl-1-P), which is then dephosphorylated to form the acireductone 1,2-dihydroxy-3-keto-5-methylthiopentene (DHK-MTPene).
  Evidence for the pathway: by sequence model
Step 5 of 6: Acireductone dioxygenase, gene mtnD (ABO_1446), UniProt Q0VPK4, EC 1.13.11.54, 1.13.11.53
  1,2-dihydroxy-5-(methylsulfanyl)pent-1-en-3-one + O2 = 3-(methylsulfanyl)propanoate + CO + formate + 2 H(+) [RHEA:14161]
  1,2-dihydroxy-5-(methylsulfanyl)pent-1-en-3-one + O2 = 4-methylsulfanyl-2-oxobutanoate + formate + 2 H(+) [RHEA:24504]
  Cofactors: Fe(2+), Ni(2+)
  Evidence for the pathway: by sequence model

Pathway: L-methionine biosynthesis via salvage pathway (amino-acid biosynthesis) in Alcanivorax borkumensis (strain ATCC 700651 / DSM 11573 / NCIMB 13689 / SK2).
